Automatic matches of the figure's words to Homo sapiens gene names (unchecked): JAK2, STAT3, FOXP3

Caption: Patterns of effectiveness of C. butyricum for the treatment of PNS by regulating Th17/Tregs axis via the HO-1/STAT3/RORγt signaling pathway and modulating gut microbiota in mice
Paper: Clostridium butyricum inhibits the inflammation in children with primary nephrotic syndrome by regulating Th17/Tregs balance via gut-kidney axis. Ting Li, et al. BMC Microbiol. 2024;24(NA). PMC10960420, F12
Pathway figure: Patterns of effectiveness of C
